Pathway: L-tryptophan biosynthesis
Organism: Saccharopolyspora erythraea (strain ATCC 11635 / DSM 40517 / JCM 4748 / NBRC 13426 / NCIMB 8594 / NRRL 2338)

Class: Amino-acid biosynthesis

Sub-pathway: L-tryptophan from chorismate
Step 2 of 5: Anthranilate phosphoribosyltransferase, gene trpD (SACE_1681), UniProt A4FAC5, EC 2.4.2.18
  N-(5-phospho-beta-D-ribosyl)anthranilate + diphosphate = 5-phospho-alpha-D-ribose 1-diphosphate + anthranilate [RHEA:11768]
  Cofactors: Mg(2+)
  Function: Catalyzes the transfer of the phosphoribosyl group of 5-phosphorylribose-1-pyrophosphate (PRPP) to anthranilate to yield N-(5'-phosphoribosyl)-anthranilate (PRA).
  Evidence for the pathway: by sequence model
Step 4 of 5: Indole-3-glycerol phosphate synthase, gene trpC (SACE_5750), UniProt A4FLL0, EC 4.1.1.48
  1-(2-carboxyphenylamino)-1-deoxy-D-ribulose 5-phosphate + H(+) = (1S,2R)-1-C-(indol-3-yl)glycerol 3-phosphate + CO2 + H2O [RHEA:23476]
  Evidence for the pathway: by sequence model
